icosapentaenoate biosynthesis III (8-desaturase, mammals)

Organisms with evidence: Homo sapiens, Saccharomyces cerevisiae, Isochrysis galbana
Source: MetaCyc
The source copy stores no step order; order and directions below are inferred from shared metabolites.

Identifier: PWY-7724
Synonyms: eicosapentaenoic acid biosynthesis III; eicosapentaenoate biosynthesis III (metazoa); iicosapentaenoic acid biosynthesis III
Pathway class: Icosapentaenoate Biosynthesis
Expected taxonomic range: Metazoa; Fungi
Key reactions: (11Z,14Z,17Z)-icosa-11,14,17-trienoyl-CoA 8-desaturase

Steps:
1. α-linolenate + ATP + coenzyme A => α-linolenoyl-CoA + diphosphate + AMP (EC 6.2.1.3; LINOLENOYL-RXN)
   enzyme: α-linolenate—CoA ligase [Homo sapiens], encoded by ACSL1 (P33121)
   enzyme: acyl-CoA synthetase [Saccharomyces cerevisiae], encoded by FAA2 (YER015W); located in peroxisomal membrane
2. malonyl-CoA + α-linolenoyl-CoA + H+ => (11Z,14Z,17Z)-3-oxoicosatrienoyl-CoA + coenzyme A + CO2 (EC 2.3.1.199; RXN-13441)
   enzyme: 3-oxo-icosatrienoyl-CoA synthase [Homo sapiens], encoded by ELOVL5 (PRO0530); located in membrane
   enzyme: 3-oxo-icosatrienoyl-CoA synthase [Isochrysis galbana], encoded by ASE2 (D3YQ70), ASE1 (Q8W213)
   enzyme: (11Z,14Z,17Z)-3-oxoicosatrienoyl-CoA synthase [Homo sapiens], encoded by ELOVL7 (A1L3X0); located in endoplasmic reticulum membrane, endoplasmic reticulum
3. (11Z,14Z,17Z)-3-oxoicosatrienoyl-CoA + NAD(P)H + H+ => (3R,11Z,14Z,17Z)-3-hydroxyicosatrienoyl-CoA + NAD(P)+ (EC 1.1.1.330; RXN-12994)
   no enzyme is linked to this step in the database
4. (3R,11Z,14Z,17Z)-3-hydroxyicosatrienoyl-CoA => (2E,11Z,14Z,17Z)-icosatetraenoyl-CoA + H2O (EC 4.2.1.134; RXN-13001)
   no enzyme is linked to this step in the database
5. (2E,11Z,14Z,17Z)-icosatetraenoyl-CoA + NADH + H+ => (11Z,14Z,17Z)-icosatrienoyl-CoA + NAD+ (EC 1.3.1.93; RXN-12997)
   no enzyme is linked to this step in the database
6. (11Z,14Z,17Z)-icosatrienoyl-CoA + oxygen + 2 ferrocytochrome b5 + 2 H+ => (8Z,11Z,14Z,17Z)-icosatetraenoyl-CoA + 2 H2O + 2 ferricytochrome b5 (EC 1.14.19.-; RXN-17106)
   enzyme: (11Z,14Z,17Z)-icosa-11,14,17-trienoyl-CoA 8-desaturase [Homo sapiens], encoded by FADS2 (O95864); located in endoplasmic reticulum membrane, plasma membrane (sensu Animalia)
7. (8Z,11Z,14Z,17Z)-icosatetraenoyl-CoA + oxygen + 2 ferrocytochrome b5 + 2 H+ => (5Z,8Z,11Z,14Z,17Z)-icosapentaenoyl-CoA + 2 H2O + 2 ferricytochrome b5 (EC 1.14.19.44; RXN-13429)
   enzyme: icosatetraenoyl-CoA 5-desaturase [Homo sapiens], encoded by FADS1 (O60427)

Genes (8): ACSL1, FAA2, ELOVL5, ASE2, ASE1, ELOVL7, FADS2, FADS1
